TNK2: innate immunity interactions
Curated in InnateDB. Organism: Homo sapiens.

AQP1 interacts with TNK2 (physical association). two hybrid, PMID 25416956
PDGFRB interacts with TNK2 (physical association). pull down, fibroblast, kidney, PMID 19815557; affinity chromatography technology, PMID 19815557
TNK2 interacts with AXL (physical association). pull down, fibroblast, kidney, PMID 19815557; affinity chromatography technology, PMID 19815557
TNK2 interacts with LTK (physical association). pull down, fibroblast, kidney, PMID 19815557; affinity chromatography technology, PMID 19815557